Class: catalytic receptor

Ligands:
1. compound 13 [PMID: 23098072] (agonist; pKi 7.6; human; PMID 23098072)
2. defoslimod (agonist; mouse; PMID 17383632)
3. diprovocim-1 (agonist; pEC50 10.0; human; PMID 30272974)
4. peptidoglycan (agonist, non-selective; human; PMID 10364168, 10384090)
5. tomaralimab (antibody, binding; pKd 7.9; mouse)
6. tomaralimab (antibody, binding, selective; pKd 7.5; human)

Target: TLR2
Family: Toll-like receptor family
Genes: human TLR2; mouse Tlr2; rat Tlr2